Reaction: 6,6-kestotetraose [side 1] + H(+) [side 1] + ADP [side 1] + phosphate [side 1] = 6,6-kestotetraose [side 2] + ATP [side 1] + H2O [side 1]
Mass and charge balanced. Transport between compartments.
Compounds:
- 6,6-kestotetraose (MNXM1363484; seedM:cpd25730), C24H42O21, charge 0, SMILES OC[C@@H]1O[C@H](O[C@]2(CO)O[C@H](CO[C@]3(CO)O[C@H](CO[C@]4(CO)O[C@H](CO)[C@@H](O)[C@@H]4O)[C@@H](O)[C@@H]3O)[C@@H](O)[C@@H]2O)[C@H](O)[C@@H](O)[C@@H]1O
- H(+) (MNXM1; mnx:PROTON), H, charge 1, SMILES [H+]
- ADP (MNXM40333; chebi:456216), C10H12N5O10P2, charge -3, SMILES NC1=NC=NC2=C1N=CN2[C@@H]1O[C@H](COP(=O)([O-])OP(=O)([O-])[O-])[C@@H](O)[C@H]1O
- phosphate (MNXM9; chebi:43474), HO4P, charge -2, SMILES [H]OP(=O)([O-])[O-]
- ATP (MNXM3; chebi:30616), C10H12N5O13P3, charge -4, SMILES NC1=NC=NC2=C1N=CN2[C@@H]1O[C@H](COP(=O)([O-])OP(=O)([O-])OP(=O)([O-])[O-])[C@@H](O)[C@H]1O
- H2O (WATER; mnx:WATER), H2O, charge 0, SMILES [H]O[H]

The same reaction in each source database:
- ModelSEED: H2O [inside] + ATP [inside] + 6,6-kestotetraose [outside] = ADP [inside] + Phosphate [inside] + H+ [inside] + 6,6-kestotetraose [inside]

Names: TRANS-RXNAVI-26732.ce.brachyexp.CPD-9550_CPD-9550

Source identifiers: ModelSEED rxn29760
MetaNetX MNXR178980
